Curated chemical-gene interactions, Comparative Toxicogenomics Database
Organism: organism not stated

The compound results in decreased activity of protein:
- HSP90AA1 (PMID 17157164)

The compound results in increased activity of protein modified form:
- NOTCH1 (PMID 19382889)

Compound: tanespimycin (MeSH C112765)
